Organism: Homo sapiens

Subunits
Interleukin-6 receptor subunit beta (IL6ST, UniProt P40189). Signal-transducing molecule. The receptor systems for IL6, LIF, OSM, CNTF, IL11, CTF1 and BSF3 can utilize gp130 for initiating signal transmission. Binds to IL6/IL6R (alpha chain) complex, resulting in the formation of high-affinity IL6 binding sites, and transduces the signal. Does not bind IL6. May have a role in embryonic development (By similarity). The type I OSM receptor is capable of transducing OSM-specific signaling events.
Protein kinase C delta type (PRKCD, UniProt Q05655), EC 2.7.11.13; 2.7.10.2. This is calcium-independent, phospholipid-dependent, serine- and threonine-specific enzyme. PKC is activated by diacylglycerol which in turn phosphorylates a range of cellular proteins. PKC also serves as the receptor for phorbol esters, a class of tumor promoters. May play a role in antigen-dependent control of B-cell function. Phosphorylates MUC1 in the C-terminal and regulates the interaction between MUC1 and beta-catenin
Signal transducer and activator of transcription 3 (STAT3, UniProt P40763). Signal transducer and transcription activator that mediates cellular responses to interleukins, KITLG/SCF and other growth factors. May mediate cellular responses to activated FGFR1, FGFR2, FGFR3 and FGFR4. Binds to the interleukin-6 (IL-6)-responsive elements identified in the promoters of various acute-phase protein genes. Activated by IL31 through IL31RA. Cytoplasmic STAT3 represses macroautophagy by inhibiting EIF2AK2/PKR activity. Plays an important role in host defense in methicillin-resistant S.aureus lung infection by regulating the expression of the antimicrobial lectin REG3G (By similarity).

Enzyme or complex: IL6ST-PRKCD-STAT3 complex